Ketone metabolism is increased in failing hearts of mice and humans
Ketones Step to the Plate: A Game Changer for Metabolic Remodeling in Heart Failure?. Stephen C. Kolwicz, et al. Circulation. ;133(8):689-691. PMC4826559, Figure 1

Ketone metabolism is increased in failing hearts of mice and humans. The major findings of altered ketone body (red) and fatty acid (blue) metabolism from current studies in failing mice and humans are summarized. Decreased fatty acid oxidation was evidenced by a reduction in long-chain acylcarnitines and reduced protein abundance of several enzymes in beta-oxidation (β-ox). Elevations in serum ketone body concentration were matched with alterations in metabolites and enzymes that are consistent with the upregulation of the ketone oxidation pathway. βOHB, beta-hydroxybutyrate; BDH1, mitochondrial beta-hydroxybutyrate dehydrogenase; SCOT, succinyl-CoA:3-oxoacid-CoA transferase; Acac CoA, acetoacetyl CoA; βOHB CoA, beta-hydroxybutyryl CoA; C4-OH carnitine, hydroxybutyrylcarnitine; C2-carnitine, acetyl-carnitine. Green arrow, findings made in mouse heart failure (HF); Yellow arrow, findings made in human HF.

Automatic matches of the figure's words to Homo sapiens gene names (unchecked): ACACA
